L-arabinose degradation via L-ribulose in Yersinia pseudotuberculosis serotype O:3 (strain YPIII)

Class: Carbohydrate degradation

Sub-pathway: D-xylulose 5-phosphate from L-arabinose (bacterial route)
Step 1 of 3: L-arabinose isomerase, gene araA (YPK_2001), UniProt B1JKM7, EC 5.3.1.4
  beta-L-arabinopyranose = L-ribulose [RHEA:14821]
  Cofactors: Mn(2+)
  Function: Catalyzes the conversion of L-arabinose to L-ribulose.
  Evidence for the pathway: by sequence model
